# trans-4-hydroxycyclohexanecarboxylate dehydrogenase
KEGG ortholog K27673
Symbol: chcB1
EC: 1.1.1.226

Reactions catalysed
- trans-4-Hydroxycyclohexanecarboxylate + NAD+ <=> 4-Oxocyclohexanecarboxylate + NADH + H+ (R04307)

Pathways
- Benzoate degradation (map00362)
- Microbial metabolism in diverse environments (map01120)

Functional classification
- Enzymes > 1. Oxidoreductases > 1.1  Acting on the CH-OH group of donors > 1.1.1  With NAD+ or NADP+ as acceptor > 1.1.1.226  trans-4-hydroxycyclohexanecarboxylate dehydrogenase

Cross-references
- COG: COG1028
- GO: 0047030

References
- Yamamoto T et al. Identification and characterization of a chc gene cluster responsible for the aromatization pathway of cyclohexanecarboxylate degradation in Sinomonas cyclohexanicum ATCC 51369. J Biosci Bioeng 132:621-629 (2021) doi:10.1016/j.jbiosc.2021.08.013
